SNRPN (small nuclear ribonucleoprotein polypeptide N)
Signalling relations curated in SPIKE. Organism: Homo sapiens.

Interacts with: SH3GL3 (IP) [PMID 16169070, 16713569]; CD2BP2 [PMID 15105431]; ELOC (Y2H) [PMID 17145710]; SNRPN [PMID 14715275]; SNRPN [PMID 14715275]; RIF1 (Y2H) [PMID 17145710]; GEMIN4 (Y2H) [PMID 17145710, 17353931]; SNCG (Y2H) [PMID 17145710, 17353931]; SNRPB2 (Y2H) [PMID 17145710]; HTATSF1 (Y2H) [PMID 17145710]; TP53 (IP) [PMID 16713569]; PRPF3 (Y2H) [PMID 17145710, 17353931]; SF3B1 (Y2H) [PMID 17145710, 17353931]; POP5 [PMID 14715275]; SF3B3 (Y2H) [PMID 17145710, 17353931]; ARL4D (IP) [PMID 16169070]; STK16 (Y2H) [PMID 17145710, 17353931]; GIGYF2 (Y2H) [PMID 16120600]; POP7 (Y2H) [PMID 17145710]; IBTK (IP) [PMID 17353931]; LSM4 (Y2H) [PMID 17145710]